Snapshots from the integrated macrophage pathway diagram
Construction of a large scale integrated map of macrophage pathogen recognition and effector systems. Sobia Raza, et al. BMC Syst Biol. 2010;4:63-63. PMC2892459, F4

Snapshots from the integrated macrophage pathway diagram. (a) Activation of the interferon type-1 receptor through its interaction with interferon-α (IFNA) or interferon-β (IFNB1). In each case binding of the ligand causes autophosphorylation of JAK1 which eventually leads to the type1-interferon response (not shown). (b) Activation of TLR7 by single stranded RNA in the endosome. This sequential multistep process involves binding events, autophosphorylations and dissociations steps. (c) E3 ligase system. Up to 500 proteins may potentially function as E3 ligases and here the well documented members are shown. (d) Depiction of the proteasome. In some cases it is useful to lay out the subunits of a complex to reflect the complexes known structure. Represented here are the layers of the proteasome's barrel structure and cap. (e) Activation of MAPK14 (p38). Phosphorylation of p38 is reversible; numerous kinases will phosphorylate p38. p38 is dephosphorylated by DUSP1 and inhibited by the specific inhibitor SB203580. (f) Combinatorial assembly of the MHC class 2 HLA-D (alpha/beta) complexes. The & and OR Boolean operators indicate the combinatorial assembly of HLA-D (alpha/beta) complex from different classes of MHC class 2 proteins. (g) Genes activated by NFKB1 (p50):RELA (p65) complex. A number of genes activated by the binding of the p50:p65 complex to known NFKB elements in their promoter. In each case the likely functional consequence of this activation is shown as a pathway output. (h) Regulation of IFNB1 expression. Shown are the known promoter elements and factors that bind to them leading to IFNB1 expression.

Candidate Homo sapiens genes, from OCR of the figure and alias matching: TYK2, IFNAR1, IFNB1, SIAH2, CBLB, PSMD1, PSMD2, PSMD4, PSMD7, PSMD11, PSMD13, NHLRC1, TRIP12, PSMC1, HLA-DPA1, HLA-DOA, MAPK14, HLA-DRA, HK2, PRKRA, CFLAR, FAS, TNF, PRD
